Pathway figure: Circulation of nitric oxide (NO)
Paper: Therapeutic potential of nitric oxide and its donors in hemorrhagic and ischemic stroke: a systematic review. Shijun Wang, et al. Med Gas Res. 2026;16(3). PMC12935127, F2
Candidate Homo sapiens genes, from OCR of the figure and alias matching: NOS3, ENO4, DECR1, NOS1, BRCA2, FANCD2, PSEN1, FMN1, NOS2, ISYNA1, HBA1, HBA2, HBB, HBD, HBE1, HBG1, HBG2, HBM, HBQ1, HBZ

Caption: Circulation of nitric oxide (NO).There are two primary endogenous pathways for NO production: the NO3−-NO2−-NO pathway and L-Arg/NOS pathway. In the L-Arg/NOS pathway, L-Arg, with the assistance of cofactors, such as NADPH, BH4, FMN, and FAD, binds to eNOS or nNOS to produce NO. Under inflammatory conditions, the expression of iNOS is upregulated, resulting in the generation of large amounts of NO through iNOS. The NO produced is oxidized by oxyhemoglobin into nitrate. Under specific conditions, nitrate is converted into nitrite once it enters the bloodstream. In oxygen-rich environments, NO is catalyzed into nitrite by multicopper oxidases and NOS oxidase ceruloplasmin. In hypoxic conditions, nitrite can interact with methemoglobin to form the more stable N2O3, which is capable of diffusing through red blood cell membranes and can be stored in the vasculature for extended periods. Created with BioRender.com. BH4: Tetrahydrobiopterin; eNOS: endothelial nitric oxide synthase; FAD: flavin adenine dinucleotide; FMN: flavin mononucleotide; iNOS: inducible nitric oxide synthase; L-Arg: L-arginine; N2O3: dinitrogen trioxide; NADPH: nicotinamide adenine dinucleotide phosphate; NO2−: nitrite ion; NO3−: nitrate ion; nNOS: neuronal NOS; NOS: nitric oxide synthase
